Relations of Homo sapiens TFDP1 in PhosphoSitePlus, through Pathway Commons

TFDP1 has its phosphorylation controlled by CHEK1 [PMID 18669648, 19276368, 19413330, 19651622, 19664994, 19664995 and 29 more].
TFDP1 has its state changed by CHEK1 [PMID 18669648, 19276368, 19413330, 19651622, 19664994, 19664995 and 30 more].